MNXR185488: reaction in the MetaNetX namespace

Reaction: H(+) + NADPH + 6-dehydro-SCB3 = NADP(+) + SCB3
Mass and charge balanced.
Compounds:
- H(+) (MNXM1; mnx:PROTON), H, charge 1, SMILES [H+]
- NADPH (MNXM738702; chebi:57783), C21H26N7O17P3, charge -4, SMILES NC(=O)C1=CN([C@@H]2O[C@H](COP(=O)([O-])OP(=O)([O-])OC[C@H]3O[C@@H](N4C=NC5=C4N=CN=C5N)[C@H](OP(=O)([O-])[O-])[C@@H]3O)[C@@H](O)[C@H]2O)C=CC1
- 6-dehydro-SCB3 (MNXM818451; chebi:156003), C14H24O4, charge 0, SMILES CCC(C)CCCCC(=O)[C@@H]1C(=O)OC[C@H]1CO
- NADP(+) (MNXM5; chebi:58349), C21H25N7O17P3, charge -3, SMILES NC(=O)C1=CC=C[N+]([C@@H]2O[C@H](COP(=O)([O-])OP(=O)([O-])OC[C@H]3O[C@@H](N4C=NC5=C4N=CN=C5N)[C@H](OP(=O)([O-])[O-])[C@@H]3O)[C@@H](O)[C@H]2O)=C1
- SCB3 (MNXM818449; chebi:156002), C14H26O4, charge 0, SMILES CCC(C)CCCC[C@@H](O)[C@@H]1C(=O)OC[C@H]1CO
EC numbers: 1.1.1.eb

The same reaction in each source database:
- MetaCyc RXN-18658: SCB3 + NADP+ <= 6-dehydro-SCB3 + NADPH + H+
- ModelSEED rxn44018: NADP + (3R,4R)-3-[(1R)-1-hydroxy-6-methyloctyl]-4-(hydroxymethyl)oxolan-2-one = NADPH + H+ + (4R)-4-(hydroxymethyl)-3-(6-methyloctanoyl)oxolan-2-one
